Pathway figure: Lico A-mediated Nrf2 signaling pathway protects APAP-induced ALF via inhibition of mitochondrial dysfunction and apoptosis
Paper: Licochalcone A Upregulates Nrf2 Antioxidant Pathway and Thereby Alleviates Acetaminophen-Induced Hepatotoxicity. Hongming Lv, et al. Front Pharmacol. 2018;9:147. PMC5876234, F10
Candidate Homo sapiens genes, from OCR of the figure and alias matching: KEAP1, GCLC, GCLM, MAF, APP

Caption: Lico A-mediated Nrf2 signaling pathway protects APAP-induced ALF via inhibition of mitochondrial dysfunction and apoptosis. Licochalcone A (Lico A) can induce the Nrf2 activation, which contribute to up-regulation of Nrf2 signaling pathway resulting in expression of abundant antioxidant genes. Furthermore, Lico A effectively reduced APAP-induced mitochondrial dysfunction and apoptosis by the inhibition of Bax mitochondrial translocation, AIF and cytochrome c release, and cleaved-caspase-3 formation, which were obviously abrogated in Nrf2-/- mice.
